Ortholog: RAP1-interacting factor 1
KEGG ortholog K11118
Symbol: RIF1

Genes in model organisms:
  Saccharomyces cerevisiae (budding yeast): RIF1
